Ascorbate degradation

Organism: multiple species (generic pathway)
Source: PANTHER Pathway P02729

The prokaryotic degradation of ascorbate to xylulose-5-phosphate. Xylulose-5-phosphate is an intermediate in the Pentose phosphate pathway important for generating NADPH and pentose sugars for nucleotide biosynthesis.
Website=www.biocyc.org/Ecoli/Pathways/
Reference: Voet and Voet (textbook) Biochemistry

Steps (the source gives no order; links and order are inferred where one step's product is used by another):

Reaction 1: State transition
Inputs: ascorbate + H2O
Outputs: 3-ketogulonate
Leads to: step 2

Reaction 2: State transition
Inputs: 3-ketogulonate + ATP
Outputs: 3-ketogulonate-6-phosphate + ADP
Enzyme or catalyst: L-xylulose kinase
Leads to: step 3

Reaction 3: State transition
Inputs: 3-ketogulonate-6-phosphate
Outputs: CO2 + L-xylulose-5-phosphate
Enzyme or catalyst: 3-keto-L-gulonate-6-phosphate decarboxylase
Leads to: step 4

Reaction 4: State transition
Inputs: L-xylulose-5-phosphate
Outputs: ribulose-5-phosphate
Enzyme or catalyst: L-xylulose-5-phosphate-3-epimerase
Where:
  L-xylulose-5-phosphate-3-epimerase: family of Homo sapiens RPE; Aquifex aeolicus VF5 rpe; Arabidopsis thaliana F28J7.18, RPE, At1g63290; Bacillus subtilis subsp. subtilis str. 168 rpe; Bacteroides thetaiotaomicron VPI-5482 rpe; Caenorhabditis elegans F08F8.7; Chlamydia trachomatis D/UW-3/CX rpe; Danio rerio rpe; Deinococcus radiodurans R1 = ATCC 13939 = DSM 20539 rpe; Escherichia coli K-12 alsE, sgcE; Fusobacterium nucleatum subsp. nucleatum ATCC 25586 rpe; Gloeobacter violaceus PCC 7421 rpe; Leptospira interrogans serovar Lai str. 56601 rpe; Macaca mulatta RPE; Monodelphis domestica RPE; Mus musculus Rpe; Oryza sativa Japonica Group RPE; Pan troglodytes A0A2I3T655; Rattus norvegicus Rpe; Rhodopirellula baltica SH 1 rpe; Saccharomyces cerevisiae S288C RPE1; Schizosaccharomyces pombe 972h- SPAC31G5.05c; Streptomyces coelicolor A3(2) rpe; Thermotoga maritima MSB8 rpe
Leads to: step 5

Reaction 5: State transition
Inputs: ribulose-5-phosphate
Outputs: D-xylulose-5-phosphate
Enzyme or catalyst: L-ribulose-5-phosphate-4-epimerase
Where:
  L-ribulose-5-phosphate-4-epimerase: family of Bacillus subtilis subsp. subtilis str. 168 araD; Escherichia coli K-12 sgbE, ulaF, araD

Genes (1): RPE